GOLGA4: innate immunity interactions
Curated in InnateDB. Organism: Homo sapiens.

- APP physically associates with GOLGA4 (physical association). protein array, PMID 21832049